MNXR190092: reaction in the MetaNetX namespace

Reaction: 3-methylcatechol + O2 = 2-hydroxy-6-oxo-2,4-heptadienoate + H(+)
Mass and charge balanced.
Compounds:
- 3-methylcatechol (MNXM1064; chebi:18404), C7H8O2, charge 0, SMILES CC1=CC=CC(O)=C1O
- O2 (MNXM735438; chebi:15379), O2, charge 0, SMILES O=O
- 2-hydroxy-6-oxo-2,4-heptadienoate (MNXM1103961; chebi:90887), C7H7O4, charge -1, SMILES CC(=O)C=CC=C(O)C(=O)[O-]
- H(+) (MNXM1; mnx:PROTON), H, charge 1, SMILES [H+]

The same reaction in each source database:
- Rhea 48996: 3-methylcatechol + O2 = 2-hydroxy-6-oxo-2,4-heptadienoate + H(+)
